Lipoic acid incorporation

Organism: Cryptosporidium muris RN66
Source: Library of Apicomplexan Metabolic Pathways (LAMP)

Enzymes:
- E2-subunit KADH; EC Number: 1.2.4.2; Gene id: CMU_035820
- Lipoate-protein ligase; EC Number: 2.7.7.63; Gene id: CMU_008530

Lipoic acid is an essential cofactor of dehydrogenase enzymes, mainly the E2 subunit of pyruvate dehydrogenase, branched-chain keto-acid dehydrogenase and 2-oxoglutarate dehydrogenase complexes. Lipoic acid is an organic sulphur compound derived from the 8-carbon fatty acid, octanoic acid. In most eukaryotes, lipoic acid is synthesised in mitochondrion and it is consistent with the localisation of above mentioned three complexes in mitochondria. In apicomplexan parasites, pyruvate dehydrogenase complex is localised in the plastid organelle, apicoplast. The apicoplast is lost in Cryptosporidium species and all the pathways associated with apicoplast in other Apicomplexa including the pyruvate dehydrogenase complex is absent. The only mitochondrial dehydrogenase complex present in C. muris is 2-oxoglutarate dehydrogenase of TCA cycle. The work by Crawford et al in Toxoplasma gondii demonstrated that apicoplast synthesises lipoic acid de novo, whereas mitochondria salvages it from host [1]. The identification of lipoic acid salvage enzyme in Cryptosporidium muris genome suggests that the salvage pathway is also present in C. muris. This enzyme is absent in Cryptosporidium parvum and Cryptosporidium hominis and this is consistent with the absence of TCA cycle in these organisms.
